Maleimides
Ovis aries, Comparative Toxicogenomics Database, MeSH D008301

Maleimides analog results in decreased activity of protein:
- PTGS1 (PMID 8648609)
